baicalin
Rattus, Comparative Toxicogenomics Database, MeSH C038044

Interactions in context:
- ABCC2 protein affects the export of baicalin (PMID 15587936)
